EC 4.4.1.1, cystathionine gamma-lyase (SABIO-RK enzyme)
Other names: L-cystathionine cysteine-lyase (deaminating; 2-oxobutanoate-forming); homoserine deaminase; homoserine dehydratase; cystine desulfhydrase; cysteine desulfhydrase; gamma-cystathionase; cystathionase; homoserine deaminase-cystathionase; gamma-CTL; cystalysin; cysteine lyase; L-cystathionine cysteine-lyase (deaminating)
Class: Lyases > Carbon-sulfur lyases > Carbon-sulfur lyases

Reactions measured:
- Oxaloacetate <-> Pyruvate + CO2
- L-Aspartate <-> L-Alanine + CO2
- H2O + L-Cysteine <-> Pyruvate + NH3 + Hydrogen sulfide
- 3-Sulfino-L-alanine <-> L-Alanine + SO2
- H2O + L-Cystathionine <-> L-Cysteine + NH3 + 2-Oxobutyrate
- Cl- + Pyruvate + NH3 <-> H2O + 3-Chloro-L-alanine
- H2O + L-Homocysteine <-> NH3 + 2-Oxobutyrate + Hydrogen sulfide
- H2O + L-Cystine <-> Pyruvate + NH3 + Thiocysteine
- H2O + Selenocystathionine <-> NH3 + 2-Oxobutyrate + Selenocysteine
- H2O + Cystathionine <-> Pyruvate + NH3 + L-Homocysteine
- H2O + S-(2-Aminoethyl)-L-cysteine <-> Pyruvate + NH3 + Cysteamine
- H2O + 3-Chloro-DL-alanine <-> Unknown + Pyruvate + NH3
- H2O + S-Methyl-L-cysteine <-> Pyruvate + NH3 + Methanethiol
- 2 L-Homocysteine <-> Hydrogen sulfide + L-Homolanthionine
- L-Cysteine + L-Homocysteine <-> Hydrogen sulfide + L-Cystathionine